Organism: Staphylococcus aureus (strain JH1)

Sub-pathway: L-histidine from 5-phospho-alpha-D-ribose 1-diphosphate
Step 1 of 9: ATP phosphoribosyltransferase, gene hisG (SaurJH1_2760), UniProt A6U564, EC 2.4.2.17
  1-(5-phospho-beta-D-ribosyl)-ATP + diphosphate = 5-phospho-alpha-D-ribose 1-diphosphate + ATP [RHEA:18473]
  Location: Cytoplasm
  Evidence for the pathway: by sequence model
Step 1 of 9: ATP phosphoribosyltransferase regulatory subunit, gene hisZ (SaurJH1_2761), UniProt A6U565
  Location: Cytoplasm
  Function: Required for the first step of histidine biosynthesis. May allow the feedback regulation of ATP phosphoribosyltransferase activity by histidine.
  Evidence for the pathway: by sequence model
Step 4 of 9: 1-(5-phosphoribosyl)-5-[(5-phosphoribosylamino)methylideneamino] imidazole-4-carboxamide isomerase, gene hisA (SaurJH1_2755), UniProt A6U559, EC 5.3.1.16
  1-(5-phospho-beta-D-ribosyl)-5-[(5-phospho-beta-D-ribosylamino)methylideneamino]imidazole-4-carboxamide = 5-[(5-phospho-1-deoxy-D-ribulos-1-ylimino)methylamino]-1-(5-phospho-beta-D-ribosyl)imidazole-4-carboxamide [RHEA:15469]
  Location: Cytoplasm
  Evidence for the pathway: by sequence model
Step 5 of 9: Imidazole glycerol phosphate synthase subunit HisF, gene hisF (SaurJH1_2754), UniProt A6U558, EC 4.3.2.10
  5-[(5-phospho-1-deoxy-D-ribulos-1-ylimino)methylamino]-1-(5-phospho-beta-D-ribosyl)imidazole-4-carboxamide + L-glutamine = D-erythro-1-(imidazol-4-yl)glycerol 3-phosphate + 5-amino-1-(5-phospho-beta-D-ribosyl)imidazole-4-carboxamide + L-glutamate + H(+) [RHEA:24793]
  Location: Cytoplasm
  Function: IGPS catalyzes the conversion of PRFAR and glutamine to IGP, AICAR and glutamate. The HisF subunit catalyzes the cyclization activity that produces IGP and AICAR from PRFAR using the ammonia provided by the HisH subunit.
  Evidence for the pathway: by sequence model
Step 6 of 9: Imidazoleglycerol-phosphate dehydratase, gene hisB (SaurJH1_2757), UniProt A6U561, EC 4.2.1.19
  D-erythro-1-(imidazol-4-yl)glycerol 3-phosphate = 3-(imidazol-4-yl)-2-oxopropyl phosphate + H2O [RHEA:11040]
  Location: Cytoplasm
  Evidence for the pathway: by sequence model
Step 7 of 9: Histidinol-phosphate aminotransferase, gene hisC (SaurJH1_0764), UniProt A6TZK2, EC 2.6.1.9
  L-histidinol phosphate + 2-oxoglutarate = 3-(imidazol-4-yl)-2-oxopropyl phosphate + L-glutamate [RHEA:23744]
  Cofactors: pyridoxal 5'-phosphate
  Evidence for the pathway: by sequence model

Pathway: L-histidine biosynthesis (amino-acid biosynthesis) in Staphylococcus aureus (strain JH1).
